Pathway figure: SP-A-regulated signaling pathways in human macrophages
Paper: Pulmonary surfactant protein A and surfactant lipids upregulate IRAK-M, a negative regulator of TLR-mediated inflammation in human macrophages. Huy A. Nguyen, et al. Am J Physiol Lung Cell Mol Physiol. 2012 Oct 1;303(7):L608-L616. PMC3469587, F7
Candidate Homo sapiens genes, from OCR of the figure and alias matching: TLR4, IRAK1, TRAF6, TNF

Caption: Model of SP-A-regulated signaling pathways in human macrophages. Schematic diagram is based on our previous report () and current results of how SP-A regulates Toll-like receptor (TLR) signaling through multiple mechanisms: early, by dephosphorylating key biochemical signaling molecules such as Akt and MAPKs and, later, by upregulating negative regulators (i.e., IRAK-M) of the TLR signaling pathway. TRAF6, TNF receptor-associated factor 6.
